Organism: Homo sapiens
Source: CORUM
Cell line: HeLa cells
Purification: anti tag coimmunoprecipitation
Reference: PMID 29158484

Subunits (3):
- HSF1 (heat shock transcription factor 1): Heat shock factor protein 1
- PARP1 (poly(ADP-ribose) polymerase 1): Poly [ADP-ribose] polymerase 1
- ZC3HAV1 (zinc finger CCCH-type containing, antiviral 1): Zinc finger CCCH-type antiviral protein 1

Complex: HSF1–PARP1–PARP13 complex
HSF1–PARP13–PARP1 enhances gene expression upon DNA damage.
Synonyms: HSF1–PARP13–PARP1 complex
Functions: nucleus; DNA repair; positive regulation of DNA-templated transcription
Disease: Experiments indicate that the HSF1–PARP1–PARP13 complex specifically supports growth of BRCA1-deficient mammary tumors partly by facilitating DNA repair.
